CCNT1 (cyclin T1)
Homo sapiens, CollecTRI2

Regulator class: candidate transcription cofactor
Content: signed links from curated resources and from text mining of abstracts (ExTRI2); counts in brackets are statements of an increase or a decrease

Activated targets (10):
- CDK9 (cyclin dependent kinase 9): ExTRI2 (3 up, 0 down); PMID 24351800, 24917669, 23296566, 15297879
- MYBL2 (MYB proto-oncogene like 2): ExTRI2; PMID 10656684
- ATF4 (activating transcription factor 4): ExTRI2; PMID 30209133
- HES1 (hes family bHLH transcription factor 1): ExTRI2, SIGNOR (2 up, 0 down); PMID 15546612
- TAT (tyrosine aminotransferase): ExTRI2 (12 up, 0 down); PMID 10465067, 16764723, 10329126, 19275730, 14585207, 10617616, 10467404, 10077579
- CXCL8 (C-X-C motif chemokine ligand 8): ExTRI2 (4 up, 0 down); PMID 19387490, 29649811, 20618343
- ESR1 (estrogen receptor 1): ExTRI2; PMID 21423213
- ACOD1 (aconitate decarboxylase 1): ExTRI2 (3 up, 1 down); PMID 11673469, 12177005, 20054825
- DDIT3 (DNA damage inducible transcript 3): ExTRI2 (3 up, 0 down); PMID 30209133
- SQSTM1 (sequestosome 1): ExTRI2; PMID 25002530

Repressed targets (6):
- BMPR2 (bone morphogenetic protein receptor type 2): ExTRI2 (0 up, 2 down); PMID 16615932
- PCNA (proliferating cell nuclear antigen): ExTRI2; PMID 20054825
- MYC (MYC proto-oncogene, bHLH transcription factor): ExTRI2; PMID 20054825
- PPARGC1A (PPARG coactivator 1 alpha): ExTRI2 (0 up, 2 down); PMID 15297879
- MRC1 (mannose receptor C-type 1): ExTRI2 (0 up, 2 down); PMID 16615932
- TNF (tumor necrosis factor): ExTRI2 (4 up, 1 down); PMID 11730934

Targets with no sign in the literature, given a positive sign by the database's default rules (2):
- RBM8A (RNA binding motif protein 8A): ExTRI2; PMID 11549886, 10944537, 12009901, 10775603
- TMED2 (transmembrane p24 trafficking protein 2): ExTRI2; PMID 19435492
